NKAP (NFKB activating protein)
Signalling relations curated in SPIKE. Organism: Homo sapiens.

- Upstream: ATR regulates (effect not stated) NKAP by phosphorylation. Stokes et al (Comb Lab) [Stokes 2007, PMID 18077418]
- Upstream: ATM regulates (effect not stated) NKAP by phosphorylation [Matsuoka 2007, PMID 17525332]